Organism: Homo sapiens
Specific function: May be involved in the C-terminal domain of RNA polymerase II dephosphorylation, RNA processing and termination (By similarity).

Reactions
A phosphoprotein + Water = a protein + Phosphate (experimental data)

Associated metabolites
Water; Phosphate

Gene Ontology
Biological process: mRNA processing
Cellular component: cytoplasm; nucleus
Molecular function: phosphoprotein phosphatase activity

Protein: Putative RNA polymerase II subunit A C-terminal domain phosphatase SSU72-like protein 2 (UniProt A8MSY0, HMDBP11949); also called CTD phosphatase SSU72-like protein 2